Saccharomyces cerevisiae S288C: enzymatic reactions outside pathways, EC 2.8

Source: YeastCyc

Reactions:
- thiosulfate + a reduced thioredoxin => an oxidized thioredoxin + sulfite + hydrogen sulfide + H+ (EC 2.8.1; RXN0-6385)
   enzyme: thiosulfate sulfurtransferase, encoded by RDL1 (YOR285W)
- a sulfurated [sulfur carrier] + hydrogen cyanide => an unsulfurated [sulfur carrier] + thiocyanate + H+ (EC 2.8.1.1; RXN0-6359)
   enzyme: thiosulfate sulfurtransferase, encoded by RDL1 (YOR285W)
- S-sulfanylglutathione + sulfite + H+ <=> glutathione + thiosulfate (EC 2.8.1.1; RXN-19040)
   enzyme: thiosulfate sulfurtransferase, encoded by RDL1 (YOR285W)
- L-cysteine + an unsulfurated [sulfur carrier] => L-alanine + a sulfurated [sulfur carrier] (EC 2.8.1.7; RXN-12588)
   enzyme: L-cysteine desulfurase, gene not recorded (protein CPX-392)
- 2 S-adenosyl-L-methionine + a sulfurated [sulfur carrier] + dethiobiotin + 2 reduced [2Fe-2S] ferredoxin => an unsulfurated [sulfur carrier] + biotin + 2 5'-deoxyadenosine + 2 L-methionine + 2 oxidized [2Fe-2S] ferredoxin (EC 2.8.1.6; 2.8.1.6-RXN)
   enzyme: biotin synthase, encoded by BIO2 (YGR286C)
